Organism: Edwardsiella tarda EIB202
Source: RegPrecise 3
Regulator type: Transcription factor
Regulation mode: activator
Size: 2 genes in 1 operons
Method: comparative genomics reconstruction; positions are relative to the first gene's start codon

Regulated operons:
Operon fucA-fucO
  Site: ATGACCGAATAGGCATTTTTTATTTTAAACGGTCAA at -312 (score 6.8)
  fucA (ETAE_0293): L-fuculose phosphate aldolase (EC 4.1.2.17)
  fucO (ETAE_0294): Lactaldehyde reductase (EC 1.1.1.77)

Regulon: FucR regulon
Biological process: Fucose utilization
Effector: L-fuculose-1-phosphate
Regulator family: DeoR
Regulator locus tag: ETAE_0287
Regulog: FucR - Enterobacteriales
